Organism: Homo sapiens
Source: PhosphoSitePlus regulatory sites

Modified sites with a known effect (7):
- T125 phosphorylation: PEVLRPEtPRPVDIG | function: activity, inhibited | process: apoptosis, altered; apoptosis, induced | note: inhibits apoptosis during mitosis | PMID 16287866; 17466630
- S144 phosphorylation: GDVGALEsLRGNADL | function: activity, inhibited | process: apoptosis, altered | PMID 16287866
- Y153 phosphorylation: RGNADLAyILSMEPC | function: activity, induced; molecular association, regulation; enzymatic activity, inhibited | process: apoptosis, induced | protein binding: p53 (induced) | PMID 15657060; 29066624
- S183 phosphorylation: GLRTRTGsNIDCEKL | domain Peptidase_C14 | function: molecular association, regulation; enzymatic activity, inhibited; protein conformation | protein binding: APAF (disrupted) | note: forms higher order oligomers or aggregates, unfolds and disassembles the casp-9 core; inhibits the assembly of the apoptosome in response to cytochrome c | PMID 15703181; 29352269
- S196 phosphorylation: KLRRRFSsLHFMVEV | domain Peptidase_C14 | function: activity, inhibited | process: apoptosis, induced; apoptosis, inhibited | PMID 34705620; 9812896
- Y251 phosphorylation: LQFPGAVyGTDGCPV | domain Peptidase_C14 | function: enzymatic activity, induced | process: apoptosis, induced | PMID 29844931
- Y397 phosphorylation: AVSVKGIyKQMPGCF | domain Peptidase_C14 | function: enzymatic activity, inhibited | PMID 29066624

Protein: CASP9 (caspase 9)
Protein type: Apoptosis; EC 3.4.22.62; Protease
UniProt: P55211
